A compound

[Properties]
Formula: C29H50O
Exact mass: 414.3862
Mol weight: 414.71

[Reactions]
14-Demethyllanosterol + NADPH + H+ <=> this compound + NADP+ (R07499, EC 1.3.1.72)

[Pathways]
Steroid biosynthesis (map00100)

[Classification]
Lipids > ST  Sterol lipids > ST01 Sterols > ST0101 Cholesterol and derivatives

This compound is 4,4-Dimethyl-5alpha-cholesta-8-en-3beta-ol.
KEGG compound C15915

[Cross-references]
PubChem: 47205233
LIPIDMAPS: LMST01010225
NIKKAJI: J2.796.893G
